Organism: Homo sapiens

Regulation collected from pathway and interaction resources:
- E2F4 (Transcription factor E2F4) regulates transcription of [this gene product] [HTRIdb; PMID 17531812]
- Binding partners, no direction known: PRPS1 [HINT, HuRI, IntAct; PMID 26496610, 33961781, 32296183]; PRPS2 [HINT, HuRI, IntAct; PMID 33961781, 32296183]; PRPSAP1 [HINT, HuRI, IntAct; PMID 33961781, 32296183]

Intercellular roles and location: intracellular

Target: PRPSAP2
Identifier: O60256
Protein name: Phosphoribosyl pyrophosphate synthase-associated protein 2